mechanosensitive ion channel protein 1/2/3
KEGG ortholog K22047
Symbol: MSL1_2_3

Functional classification:
- KEGG Orthology (KO) > Brite Hierarchies > Protein families: signaling and cellular processes > Transporters
- Transporters > Other transporters > Pores ion channels

Genes in model organisms:
- Arabidopsis thaliana (thale cress): MSL3, AT4G00234, AT4G00290, MSL2
- Oryza sativa japonica (Japanese rice): 4330322, 4333183, 4336755

Cross-references:
- GO: 0008381
- TC: 1.A.23.4

References:
- Haswell ES and Meyerowitz EM. MscS-like proteins control plastid size and shape in Arabidopsis thaliana. Curr Biol 16:1-11 (2006) doi:10.1016/j.cub.2005.11.044
